CCT2
Organism: Homo sapiens
Identifier: P78371
Protein name: T-complex protein 1 subunit beta

Regulation collected from pathway and interaction resources:
AKT1 (RAC-alpha serine/threonine-protein kinase) acts on CCT2 [HPRD, PhosphoSite, SIGNOR, iPTMnet; PMID 19332537, 25342745]
MAP3K3 (Mitogen-activated protein kinase kinase kinase 3) acts on CCT2 [PhosphoPoint, SPIKE; PMID 14743216, 17145710]
RIPK3 (Receptor-interacting serine/threonine-protein kinase 3) acts on CCT2 [PhosphoPoint, SPIKE; PMID 14743216, 17145710]
RPS6KB1 (Ribosomal protein S6 kinase beta-1) acts on CCT2 [HPRD, PhosphoSite, REACH, SIGNOR, iPTMnet; PMID 19332537, 21440620]
TBK1 (Serine/threonine-protein kinase TBK1) acts on CCT2 [PhosphoPoint, SPIKE; PMID 14743216, 17145710]
RPS6KA1 (Ribosomal protein S6 kinase alpha-1) activates CCT2 [HPRD, PhosphoSite, SIGNOR, iPTMnet; PMID 21440620]
ESR1 (Estrogen receptor) regulates transcription of CCT2 [HTRIdb; PMID 18414489]
Phosphorylation at Ser260 by RPS6KB1 [HPRD, PhosphoSite, REACH, SIGNOR; PMID 19332537, 21440620]; AKT1 [HPRD, PhosphoSite, SIGNOR; PMID 19332537]; RPS6KA1 [HPRD, PhosphoSite, SIGNOR; PMID 21440620]
Binding partners, no direction known: ACTB [HINT, HPRD; PMID 11580269, 35271311, 38307855, 10748209]; ATG10 [SPIKE; PMID 20562859]; ATG3 [SPIKE; PMID 20562859]; BBS7 [HINT, IntAct; PMID 20080638, 22500027]; CCT4 [HINT, HuRI, IntAct; PMID 30955883, 31253771, 33836586, 33961781, 35271311, 35449234, 36493755, 37193829, 37852256, 38307855, 30021884, 32296183]; CCT5 [HINT, IntAct; PMID 30955883, 31253771, 33836586, 33961781, 35271311, 35449234, 36493755, 37193829, 37852256, 38307855, 30021884]; CCT7 [HINT, IntAct; PMID 30955883, 33836586, 33961781, 35271311, 35449234, 36493755, 37193829, 37852256, 38307855, 30021884]; TCP1 [HINT, IntAct; PMID 33836586, 33961781, 35271311, 35449234, 36493755, 37193829, 37852256, 38307855, 30021884]; TECPR1 [SPIKE; PMID 20562859]; ZNRD2 [HuRI, IntAct; PMID 25416956, 32296183]

Intercellular roles and location: ecm, intracellular